# Aspartate carbamoyltransferase (gene PYRB, UniProt A7GXT8, HMDBP12452); also called Aspartate transcarbamylase, ATCase

Organism: Campylobacter curvus 525.92
EC: 2.1.3.2
Domains: OTCace (PF00185), OTCace_N (PF02729)

## Associated metabolites
Carbamoyl

## Pathways
Alanine, aspartate and glutamate metabolism (map00250); Biosynthesis of cofactors (map01240); Pyrimidine metabolism (map00240); UMP biosynthesis via de novo pathway

## Gene Ontology
Biological process: cellular amino acid metabolic process; 'de novo' pyrimidine nucleobase biosynthetic process; 'de novo' UMP biosynthetic process
Molecular function: amino acid binding; aspartate carbamoyltransferase activity